A KEGG ortholog group

[Pathways]
- O-Antigen repeat unit biosynthesis (map00542)

[Functional classification]
- KEGG Orthology (KO) > Brite Hierarchies > Protein families: metabolism > Lipopolysaccharide biosynthesis proteins
- Enzymes > 2. Transferases > 2.4  Glycosyltransferases > 2.4.1  Hexosyltransferases > 2.4.1.122  N-acetylgalactosaminide beta-1,3-galactosyltransferase
- Lipopolysaccharide biosynthesis proteins > O-antigen repeat unit

The ortholog described above: O86/O127-antigen biosynthesis beta-1,3-galactosyltransferase
KEGG ortholog K21366
Symbol: wbnJ, wbiP
EC: 2.4.1.122, 2.4.1.-

[Cross-references]
- COG: COG0463
- CAZy: GT2

[References]
- Yi W et al. Escherichia coli O86 O-antigen biosynthetic gene cluster and stepwise enzymatic synthesis of human blood group B antigen tetrasaccharide. J Am Chem Soc 127:2040-1 (2005) PMID:15713070 [wbnJ]
- Woodward R et al. In vitro bacterial polysaccharide biosynthesis: defining the functions of Wzy and Wzz. Nat Chem Biol 6:418-23 (2010) doi:10.1038/nchembio.351
